Terpenoid biosynthesis in Emericella variicolor (Aspergillus stellatus)

Class: Secondary metabolite biosynthesis

Member: Astellifadiene synthase, gene EvAS, UniProt A0A169T193, EC 4.2.3.-, 2.5.1.29, 2.5.1.81
  isopentenyl diphosphate + (2E,6E)-farnesyl diphosphate => (2E,6E,10E)-geranylgeranyl diphosphate + diphosphate [RHEA:17653] PMID:27038368
  isopentenyl diphosphate + (2E,6E,10E)-geranylgeranyl diphosphate => (2E,6E,10E,14E)-geranylfarnesyl diphosphate + diphosphate [RHEA:25694] PMID:27038368
  (2E,6E,10E,14E)-geranylfarnesyl diphosphate => astellifadiene + diphosphate [RHEA:78399] PMID:27038368
  Cofactors: Mg(2+)
  Evidence for the pathway: experimental (PMID:27038368)
Member: Quiannulatene synthase, gene EvQS, UniProt A0A1Y1C7Q5, EC 4.2.3.-, 2.5.1.29
  isopentenyl diphosphate + (2E,6E)-farnesyl diphosphate => (2E,6E,10E)-geranylgeranyl diphosphate + diphosphate [RHEA:17653] PMID:27447198
  (2E,6E,10E,14E)-geranylfarnesyl diphosphate => quiannulatene + diphosphate [RHEA:66864] PMID:27447198
  Cofactors: Mg(2+)
  Evidence for the pathway: experimental (PMID:27447198)
Member: Variediene synthase, gene EvVS, UniProt A0A0P0ZD79, EC 4.2.3.218, 4.2.3.219, 2.5.1.29, 2.5.1.81
  isopentenyl diphosphate + (2E,6E)-farnesyl diphosphate => (2E,6E,10E)-geranylgeranyl diphosphate + diphosphate [RHEA:17653] PMID:26546087, PMID:40456796
  isopentenyl diphosphate + (2E,6E,10E)-geranylgeranyl diphosphate => (2E,6E,10E,14E)-geranylfarnesyl diphosphate + diphosphate [RHEA:25694] PMID:26546087
  (2E,6E,10E)-geranylgeranyl diphosphate => variediene + diphosphate [RHEA:78287] PMID:26546087, PMID:40456796
  (2E,6E,10E,14E)-geranylfarnesyl diphosphate => (R,2E)-alpha-cericerene + diphosphate [RHEA:78291] PMID:26546087
  Cofactors: Mg(2+)
  Function: Bifunctional terpene synthase that converts dimethylallyl diphosphate (DMAPP) and isopentenyl diphosphate (IPP) into variediene as a single product (PubMed:26546087, PubMed:40456796). The C-terminal prenyltransferase (PT) domain of EvVS catalyzes formation of geranylgeranyl pyrophosphate (GGPP), whereas the N-terminal terpene cyclase (TC) domain catalyzes the cyclization of GGPP to variediene (PubMed:26546087, PubMed:40456796). The PT domain can also synthesize geranylfarnesyl pyrophosphate (GFPP) from the C5 isoprene units in vitro, while the TC domain is able to cyclize GFPP to the sesterterpene (2E)-alpha-cericerene (PubMed:26546087). GGPP is not channeled intramolecularly from the prenyltransferase to the cyclase, but instead is channeled intermolecularly to a non-native cyclase within the hexameric complex.
  Evidence for the pathway: experimental (PMID:26546087)
Member: Quiannulatic acid synthase, gene Qnn-P450, UniProt A0A1Y1C7S2, EC 1.-.-.-
  quiannulatene + 3 reduced [NADPH--hemoprotein reductase] + 3 O2 => quiannulatate + 3 oxidized [NADPH--hemoprotein reductase] + 4 H2O + 4 H(+) [RHEA:66868] PMID:27447198
  Cofactors: heme
  Location: Membrane; Single-pass membrane protein
  Evidence for the pathway: experimental (PMID:27447198)
Member: Stellatic acid synthase, gene Stl-P450, UniProt A0A0P0ZEA9, EC 1.-.-.-
  stellata-2,6,19-triene + 3 reduced [NADPH--hemoprotein reductase] + 3 O2 => stellatate + 3 oxidized [NADPH--hemoprotein reductase] + 4 H2O + 4 H(+) [RHEA:66712] PMID:26351860
  Cofactors: heme
  Location: Membrane; Single-pass membrane protein
  Evidence for the pathway: experimental (PMID:26351860)
Member: Stellatatriene synthase, gene Stl-SS, UniProt A0A0P0ZEM1, EC 2.5.1.-, 4.2.3.178
  4 isopentenyl diphosphate + dimethylallyl diphosphate => (2E,6E,10E,14E)-geranylfarnesyl diphosphate + 4 diphosphate [RHEA:66860] PMID:26351860
  (2E,6E,10E,14E)-geranylfarnesyl diphosphate => stellata-2,6,19-triene + diphosphate [RHEA:54076] PMID:26351860
  Function: Multifunctional diterpene synthase; part of the gene cluster that mediates the biosynthesis of the sesterterpene stellatic acid (PubMed:26351860). The first step in the pathway is performed by the stellatatriene synthase that possesses both prenyl transferase and terpene cyclase activity, converting isopentenyl diphosphate and dimethylallyl diphosphate into geranylgeranyl diphosphate (GGDP) and then converting GGDP into stellata-2,6,19-triene (PubMed:26351860). The cytochrome P450 monooxygenase Stl-P450 then catalyzes three successive oxidation reactions on the C-20 methyl group to generate the carboxylic acid of stellatic acid (PubMed:26351860).
  Evidence for the pathway: experimental (PMID:26351860)
Member: Dioxygenase andA, gene andA, UniProt A0A097ZPD5, EC 1.14.11.-
  Cofactors: Fe cation
  Function: Dioxygenase; part of the gene cluster that mediates the biosynthesis of anditomin, a fungal meroterpenoid (PubMed:25216349). The first step of the pathway is the synthesis of 3,5-dimethylorsellinic acid (DMOA) by the polyketide synthase andM (PubMed:25216349). DMOA is then converted to the phthalide compound 5,7-dihydroxy-4,6-dimethylphthalide (DHDMP) by the cytochrome P450 monooxygenase andK, which is further prenylated by the prenyltransferase andD to yield farnesyl-DHDMP (PubMed:25216349). Further epoxidation by the FAD-dependent monooxygenase andE leads to epoxyfarnesyl-DHDMP (PubMed:25216349). The next step involves the terpene cyclase andB that converts epoxyfarnesyl-DHDMP into preandiloid A through opening of the epoxide ring followed by the cyclization of the farnesyl moiety (PubMed:25216349). Preandiloid A is in turn oxidized at the C-3 hydroxyl group to yield preandiloid B by the dehydrogenase andC (PubMed:25216349). The dioxygenase andA is solely responsible for the dehydrogenation of preandiloid B leading to the enone preandiloid C, as well as for the intriguing structural rearrangement to generate the bicyclo[2.2.2]octane core, transforming preandiloid C into andiconin (PubMed:25216349). FAD-binding monooxygenase andJ then produces andilesin D which is reduced by dehydrogenase andI to yield andilesin A (PubMed:25216349). Action of acetyltransferase andG followed by a spontaneous acetate elimination leads then to andilesin B, which is in turn substrate of the short chain dehydrogenase andH to yield andilesin C (PubMed:25216349). Finally, the dioxygenase andF catalyzes the transformation of andilesin C to anditomin (PubMed:25216349).
  Evidence for the pathway: experimental (PMID:25216349)
Member: Terpene cyclase andB, gene andB, UniProt A0A097ZPD8, EC 4.2.3.-
  Location: Membrane; Multi-pass membrane protein
  Function: Terpene cyclase; part of the gene cluster that mediates the biosynthesis of anditomin, a fungal meroterpenoid (PubMed:25216349). The first step of the pathway is the synthesis of 3,5-dimethylorsellinic acid (DMOA) by the polyketide synthase andM (PubMed:25216349). DMOA is then converted to the phthalide compound 5,7-dihydroxy-4,6-dimethylphthalide (DHDMP) by the cytochrome P450 monooxygenase andK, which is further prenylated by the prenyltransferase andD to yield farnesyl-DHDMP (PubMed:25216349). Further epoxidation by the FAD-dependent monooxygenase andE leads to epoxyfarnesyl-DHDMP (PubMed:25216349). The next step involves the terpene cyclase andB that converts epoxyfarnesyl-DHDMP into preandiloid A through opening of the epoxide ring followed by the cyclization of the farnesyl moiety (PubMed:25216349). Preandiloid A is in turn oxidized at the C-3 hydroxyl group to yield preandiloid B by the dehydrogenase andC (PubMed:25216349). The dioxygenase andA is solely responsible for the dehydrogenation of preandiloid B leading to the enone preandiloid C, as well as for the intriguing structural rearrangement to generate the bicyclo[2.2.2]octane core, transforming preandiloid C into andiconin (PubMed:25216349). FAD-binding monooxygenase andJ then produces andilesin D which is reduced by dehydrogenase andI to yield andilesin A (PubMed:25216349). Action of acetyltransferase andG followed by a spontaneous acetate elimination leads then to andilesin B, which is in turn substrate of the short chain dehydrogenase andH to yield andilesin C (PubMed:25216349). Finally, the dioxygenase andF catalyzes the transformation of andilesin C to anditomin (PubMed:25216349).
  Evidence for the pathway: experimental (PMID:25216349)
Member: Short chain dehydrogenase andC, gene andC, UniProt A0A097ZPC9, EC 1.1.1.-
  Function: Short chain dehydrogenase; part of the gene cluster that mediates the biosynthesis of anditomin, a fungal meroterpenoid (PubMed:25216349). The first step of the pathway is the synthesis of 3,5-dimethylorsellinic acid (DMOA) by the polyketide synthase andM (PubMed:25216349). DMOA is then converted to the phthalide compound 5,7-dihydroxy-4,6-dimethylphthalide (DHDMP) by the cytochrome P450 monooxygenase andK, which is further prenylated by the prenyltransferase andD to yield farnesyl-DHDMP (PubMed:25216349). Further epoxidation by the FAD-dependent monooxygenase andE leads to epoxyfarnesyl-DHDMP (PubMed:25216349). The next step involves the terpene cyclase andB that converts epoxyfarnesyl-DHDMP into preandiloid A through opening of the epoxide ring followed by the cyclization of the farnesyl moiety (PubMed:25216349). Preandiloid A is in turn oxidized at the C-3 hydroxyl group to yield preandiloid B by the dehydrogenase andC (PubMed:25216349). The dioxygenase andA is solely responsible for the dehydrogenation of preandiloid B leading to the enone preandiloid C, as well as for the intriguing structural rearrangement to generate the bicyclo[2.2.2]octane core, transforming preandiloid C into andiconin (PubMed:25216349). FAD-binding monooxygenase andJ then produces andilesin D which is reduced by dehydrogenase andI to yield andilesin A (PubMed:25216349). Action of acetyltransferase andG followed by a spontaneous acetate elimination leads then to andilesin B, which is in turn substrate of the short chain dehydrogenase andH to yield andilesin C (PubMed:25216349). Finally, the dioxygenase andF catalyzes the transformation of andilesin C to anditomin (PubMed:25216349).
  Evidence for the pathway: experimental (PMID:25216349)
Member: Polyprenyl transferase andD, gene andD, UniProt A0A097ZPE3, EC 2.5.1.-
  Cofactors: Mg(2+)
  Location: Membrane; Multi-pass membrane protein
  Function: Polyprenyl transferase; part of the gene cluster that mediates the biosynthesis of anditomin, a fungal meroterpenoid (PubMed:25216349). The first step of the pathway is the synthesis of 3,5-dimethylorsellinic acid (DMOA) by the polyketide synthase andM (PubMed:25216349). DMOA is then converted to the phthalide compound 5,7-dihydroxy-4,6-dimethylphthalide (DHDMP) by the cytochrome P450 monooxygenase andK, which is further prenylated by the prenyltransferase andD to yield farnesyl-DHDMP (PubMed:25216349). Further epoxidation by the FAD-dependent monooxygenase andE leads to epoxyfarnesyl-DHDMP (PubMed:25216349). The next step involves the terpene cyclase andB that converts epoxyfarnesyl-DHDMP into preandiloid A through opening of the epoxide ring followed by the cyclization of the farnesyl moiety (PubMed:25216349). Preandiloid A is in turn oxidized at the C-3 hydroxyl group to yield preandiloid B by the dehydrogenase andC (PubMed:25216349). The dioxygenase andA is solely responsible for the dehydrogenation of preandiloid B leading to the enone preandiloid C, as well as for the intriguing structural rearrangement to generate the bicyclo[2.2.2]octane core, transforming preandiloid C into andiconin (PubMed:25216349). FAD-binding monooxygenase andJ then produces andilesin D which is reduced by dehydrogenase andI to yield andilesin A (PubMed:25216349). Action of acetyltransferase andG followed by a spontaneous acetate elimination leads then to andilesin B, which is in turn substrate of the short chain dehydrogenase andH to yield andilesin C (PubMed:25216349). Finally, the dioxygenase andF catalyzes the transformation of andilesin C to anditomin (PubMed:25216349).
  Evidence for the pathway: experimental (PMID:25216349)
Member: FAD-dependent monooxygenase andE, gene andE, UniProt A0A097ZPF7, EC 1.-.-.-
  Cofactors: FAD
  Location: Membrane; Multi-pass membrane protein
  Function: FAD-dependent monooxygenase; part of the gene cluster that mediates the biosynthesis of anditomin, a fungal meroterpenoid (PubMed:25216349). The first step of the pathway is the synthesis of 3,5-dimethylorsellinic acid (DMOA) by the polyketide synthase andM (PubMed:25216349). DMOA is then converted to the phthalide compound 5,7-dihydroxy-4,6-dimethylphthalide (DHDMP) by the cytochrome P450 monooxygenase andK, which is further prenylated by the prenyltransferase andD to yield farnesyl-DHDMP (PubMed:25216349). Further epoxidation by the FAD-dependent monooxygenase andE leads to epoxyfarnesyl-DHDMP (PubMed:25216349). The next step involves the terpene cyclase andB that converts epoxyfarnesyl-DHDMP into preandiloid A through opening of the epoxide ring followed by the cyclization of the farnesyl moiety (PubMed:25216349). Preandiloid A is in turn oxidized at the C-3 hydroxyl group to yield preandiloid B by the dehydrogenase andC (PubMed:25216349). The dioxygenase andA is solely responsible for the dehydrogenation of preandiloid B leading to the enone preandiloid C, as well as for the intriguing structural rearrangement to generate the bicyclo[2.2.2]octane core, transforming preandiloid C into andiconin (PubMed:25216349). FAD-binding monooxygenase andJ then produces andilesin D which is reduced by dehydrogenase andI to yield andilesin A (PubMed:25216349). Action of acetyltransferase andG followed by a spontaneous acetate elimination leads then to andilesin B, which is in turn substrate of the short chain dehydrogenase andH to yield andilesin C (PubMed:25216349). Finally, the dioxygenase andF catalyzes the transformation of andilesin C to anditomin (PubMed:25216349).
  Evidence for the pathway: experimental (PMID:25216349)
Member: Dioxygenase andF, gene andF, UniProt A0A097ZPD9, EC 1.14.11.-
  Cofactors: Fe cation
  Function: Dioxygenase; part of the gene cluster that mediates the biosynthesis of anditomin, a fungal meroterpenoid (PubMed:25216349). The first step of the pathway is the synthesis of 3,5-dimethylorsellinic acid (DMOA) by the polyketide synthase andM (PubMed:25216349). DMOA is then converted to the phthalide compound 5,7-dihydroxy-4,6-dimethylphthalide (DHDMP) by the cytochrome P450 monooxygenase andK, which is further prenylated by the prenyltransferase andD to yield farnesyl-DHDMP (PubMed:25216349). Further epoxidation by the FAD-dependent monooxygenase andE leads to epoxyfarnesyl-DHDMP (PubMed:25216349). The next step involves the terpene cyclase andB that converts epoxyfarnesyl-DHDMP into preandiloid A through opening of the epoxide ring followed by the cyclization of the farnesyl moiety (PubMed:25216349). Preandiloid A is in turn oxidized at the C-3 hydroxyl group to yield preandiloid B by the dehydrogenase andC (PubMed:25216349). The dioxygenase andA is solely responsible for the dehydrogenation of preandiloid B leading to the enone preandiloid C, as well as for the intriguing structural rearrangement to generate the bicyclo[2.2.2]octane core, transforming preandiloid C into andiconin (PubMed:25216349). FAD-binding monooxygenase andJ then produces andilesin D which is reduced by dehydrogenase andI to yield andilesin A (PubMed:25216349). Action of acetyltransferase andG followed by a spontaneous acetate elimination leads then to andilesin B, which is in turn substrate of the short chain dehydrogenase andH to yield andilesin C (PubMed:25216349). Finally, the dioxygenase andF catalyzes the transformation of andilesin C to anditomin (PubMed:25216349).
  Evidence for the pathway: experimental (PMID:25216349)
Member: O-acetyltransferase andG, gene andG, UniProt A0A097ZPE2, EC 2.3.1.-
  Function: O-acetyltransferase; part of the gene cluster that mediates the biosynthesis of anditomin, a fungal meroterpenoid (PubMed:25216349). The first step of the pathway is the synthesis of 3,5-dimethylorsellinic acid (DMOA) by the polyketide synthase andM (PubMed:25216349). DMOA is then converted to the phthalide compound 5,7-dihydroxy-4,6-dimethylphthalide (DHDMP) by the cytochrome P450 monooxygenase andK, which is further prenylated by the prenyltransferase andD to yield farnesyl-DHDMP (PubMed:25216349). Further epoxidation by the FAD-dependent monooxygenase andE leads to epoxyfarnesyl-DHDMP (PubMed:25216349). The next step involves the terpene cyclase andB that converts epoxyfarnesyl-DHDMP into preandiloid A through opening of the epoxide ring followed by the cyclization of the farnesyl moiety (PubMed:25216349). Preandiloid A is in turn oxidized at the C-3 hydroxyl group to yield preandiloid B by the dehydrogenase andC (PubMed:25216349). The dioxygenase andA is solely responsible for the dehydrogenation of preandiloid B leading to the enone preandiloid C, as well as for the intriguing structural rearrangement to generate the bicyclo[2.2.2]octane core, transforming preandiloid C into andiconin (PubMed:25216349). FAD-binding monooxygenase andJ then produces andilesin D which is reduced by dehydrogenase andI to yield andilesin A (PubMed:25216349). Action of acetyltransferase andG followed by a spontaneous acetate elimination leads then to andilesin B, which is in turn substrate of the short chain dehydrogenase andH to yield andilesin C (PubMed:25216349). Finally, the dioxygenase andF catalyzes the transformation of andilesin C to anditomin (PubMed:25216349).
  Evidence for the pathway: experimental (PMID:25216349)
Member: Oxidoreductase andH, gene andH, UniProt A0A097ZPD4, EC 1.-.-.-
  Function: Oxidoreductase; part of the gene cluster that mediates the biosynthesis of anditomin, a fungal meroterpenoid (PubMed:25216349). The first step of the pathway is the synthesis of 3,5-dimethylorsellinic acid (DMOA) by the polyketide synthase andM (PubMed:25216349). DMOA is then converted to the phthalide compound 5,7-dihydroxy-4,6-dimethylphthalide (DHDMP) by the cytochrome P450 monooxygenase andK, which is further prenylated by the prenyltransferase andD to yield farnesyl-DHDMP (PubMed:25216349). Further epoxidation by the FAD-dependent monooxygenase andE leads to epoxyfarnesyl-DHDMP (PubMed:25216349). The next step involves the terpene cyclase andB that converts epoxyfarnesyl-DHDMP into preandiloid A through opening of the epoxide ring followed by the cyclization of the farnesyl moiety (PubMed:25216349). Preandiloid A is in turn oxidized at the C-3 hydroxyl group to yield preandiloid B by the dehydrogenase andC (PubMed:25216349). The dioxygenase andA is solely responsible for the dehydrogenation of preandiloid B leading to the enone preandiloid C, as well as for the intriguing structural rearrangement to generate the bicyclo[2.2.2]octane core, transforming preandiloid C into andiconin (PubMed:25216349). FAD-binding monooxygenase andJ then produces andilesin D which is reduced by dehydrogenase andI to yield andilesin A (PubMed:25216349). Action of acetyltransferase andG followed by a spontaneous acetate elimination leads then to andilesin B, which is in turn substrate of the short chain dehydrogenase andH to yield andilesin C (PubMed:25216349). Finally, the dioxygenase andF catalyzes the transformation of andilesin C to anditomin (PubMed:25216349).
  Evidence for the pathway: experimental (PMID:25216349)
Member: Short chain dehydrogenase andI, gene andI, UniProt A0A097ZPE8, EC 1.1.1.-
  Function: Short chain dehydrogenase; part of the gene cluster that mediates the biosynthesis of anditomin, a fungal meroterpenoid (PubMed:25216349). The first step of the pathway is the synthesis of 3,5-dimethylorsellinic acid (DMOA) by the polyketide synthase andM (PubMed:25216349). DMOA is then converted to the phthalide compound 5,7-dihydroxy-4,6-dimethylphthalide (DHDMP) by the cytochrome P450 monooxygenase andK, which is further prenylated by the prenyltransferase andD to yield farnesyl-DHDMP (PubMed:25216349). Further epoxidation by the FAD-dependent monooxygenase andE leads to epoxyfarnesyl-DHDMP (PubMed:25216349). The next step involves the terpene cyclase andB that converts epoxyfarnesyl-DHDMP into preandiloid A through opening of the epoxide ring followed by the cyclization of the farnesyl moiety (PubMed:25216349). Preandiloid A is in turn oxidized at the C-3 hydroxyl group to yield preandiloid B by the dehydrogenase andC (PubMed:25216349). The dioxygenase andA is solely responsible for the dehydrogenation of preandiloid B leading to the enone preandiloid C, as well as for the intriguing structural rearrangement to generate the bicyclo[2.2.2]octane core, transforming preandiloid C into andiconin (PubMed:25216349). FAD-binding monooxygenase andJ then produces andilesin D which is reduced by dehydrogenase andI to yield andilesin A (PubMed:25216349). Action of acetyltransferase andG followed by a spontaneous acetate elimination leads then to andilesin B, which is in turn substrate of the short chain dehydrogenase andH to yield andilesin C (PubMed:25216349). Finally, the dioxygenase andF catalyzes the transformation of andilesin C to anditomin (PubMed:25216349).
  Evidence for the pathway: experimental (PMID:25216349)
Member: FAD-binding monooxygenase andJ, gene andJ, UniProt A0A097ZPG2, EC 1.14.13.-
  Cofactors: FAD
  Function: FAD-binding monooxygenase; part of the gene cluster that mediates the biosynthesis of anditomin, a fungal meroterpenoid (PubMed:25216349). The first step of the pathway is the synthesis of 3,5-dimethylorsellinic acid (DMOA) by the polyketide synthase andM (PubMed:25216349). DMOA is then converted to the phthalide compound 5,7-dihydroxy-4,6-dimethylphthalide (DHDMP) by the cytochrome P450 monooxygenase andK, which is further prenylated by the prenyltransferase andD to yield farnesyl-DHDMP (PubMed:25216349). Further epoxidation by the FAD-dependent monooxygenase andE leads to epoxyfarnesyl-DHDMP (PubMed:25216349). The next step involves the terpene cyclase andB that converts epoxyfarnesyl-DHDMP into preandiloid A through opening of the epoxide ring followed by the cyclization of the farnesyl moiety (PubMed:25216349). Preandiloid A is in turn oxidized at the C-3 hydroxyl group to yield preandiloid B by the dehydrogenase andC (PubMed:25216349). The dioxygenase andA is solely responsible for the dehydrogenation of preandiloid B leading to the enone preandiloid C, as well as for the intriguing structural rearrangement to generate the bicyclo[2.2.2]octane core, transforming preandiloid C into andiconin (PubMed:25216349). FAD-binding monooxygenase andJ then produces andilesin D which is reduced by dehydrogenase andI to yield andilesin A (PubMed:25216349). Action of acetyltransferase andG followed by a spontaneous acetate elimination leads then to andilesin B, which is in turn substrate of the short chain dehydrogenase andH to yield andilesin C (PubMed:25216349). Finally, the dioxygenase andF catalyzes the transformation of andilesin C to anditomin (PubMed:25216349).
  Evidence for the pathway: experimental (PMID:25216349)
Member: Cytochrome P450 monooxygenase andK, gene andK, UniProt A0A097ZPE4, EC 1.-.-.-
  Cofactors: heme
  Function: Cytochrome P450 monooxygenase; part of the gene cluster that mediates the biosynthesis of anditomin, a fungal meroterpenoid (PubMed:25216349). The first step of the pathway is the synthesis of 3,5-dimethylorsellinic acid (DMOA) by the polyketide synthase andM (PubMed:25216349). DMOA is then converted to the phthalide compound 5,7-dihydroxy-4,6-dimethylphthalide (DHDMP) by the cytochrome P450 monooxygenase andK, which is further prenylated by the prenyltransferase andD to yield farnesyl-DHDMP (PubMed:25216349). Further epoxidation by the FAD-dependent monooxygenase andE leads to epoxyfarnesyl-DHDMP (PubMed:25216349). The next step involves the terpene cyclase andB that converts epoxyfarnesyl-DHDMP into preandiloid A through opening of the epoxide ring followed by the cyclization of the farnesyl moiety (PubMed:25216349). Preandiloid A is in turn oxidized at the C-3 hydroxyl group to yield preandiloid B by the dehydrogenase andC (PubMed:25216349). The dioxygenase andA is solely responsible for the dehydrogenation of preandiloid B leading to the enone preandiloid C, as well as for the intriguing structural rearrangement to generate the bicyclo[2.2.2]octane core, transforming preandiloid C into andiconin (PubMed:25216349). FAD-binding monooxygenase andJ then produces andilesin D which is reduced by dehydrogenase andI to yield andilesin A (PubMed:25216349). Action of acetyltransferase andG followed by a spontaneous acetate elimination leads then to andilesin B, which is in turn substrate of the short chain dehydrogenase andH to yield andilesin C (PubMed:25216349). Finally, the dioxygenase andF catalyzes the transformation of andilesin C to anditomin (PubMed:25216349).
  Evidence for the pathway: experimental (PMID:25216349)
Member: Anditomin synthesis protein L, gene andL, UniProt A0A097ZPE6
  Location: Membrane; Multi-pass membrane protein
  Function: Part of the gene cluster that mediates the biosynthesis of anditomin, a fungal meroterpenoid (PubMed:25216349). The first step of the pathway is the synthesis of 3,5-dimethylorsellinic acid (DMOA) by the polyketide synthase andM (PubMed:25216349). DMOA is then converted to the phthalide compound 5,7-dihydroxy-4,6-dimethylphthalide (DHDMP) by the cytochrome P450 monooxygenase andK, which is further prenylated by the prenyltransferase andD to yield farnesyl-DHDMP (PubMed:25216349). Further epoxidation by the FAD-dependent monooxygenase andE leads to epoxyfarnesyl-DHDMP (PubMed:25216349). The next step involves the terpene cyclase andB that converts epoxyfarnesyl-DHDMP into preandiloid A through opening of the epoxide ring followed by the cyclization of the farnesyl moiety (PubMed:25216349). Preandiloid A is in turn oxidized at the C-3 hydroxyl group to yield preandiloid B by the dehydrogenase andC (PubMed:25216349). The dioxygenase andA is solely responsible for the dehydrogenation of preandiloid B leading to the enone preandiloid C, as well as for the intriguing structural rearrangement to generate the bicyclo[2.2.2]octane core, transforming preandiloid C into andiconin (PubMed:25216349). FAD-binding monooxygenase andJ then produces andilesin D which is reduced by dehydrogenase andI to yield andilesin A (PubMed:25216349). Action of acetyltransferase andG followed by a spontaneous acetate elimination leads then to andilesin B, which is in turn substrate of the short chain dehydrogenase andH to yield andilesin C (PubMed:25216349). Finally, the dioxygenase andF catalyzes the transformation of andilesin C to anditomin (PubMed:25216349). The exact role of andL within the anditomin biosynthetic pathway has not been identified yet (PubMed:25216349).
  Evidence for the pathway: experimental (PMID:25216349)
Member: Non-reducing polyketide synthase andM, gene andM, UniProt A0A097ZPE0, EC 2.3.1.-
  3 malonyl-CoA + acetyl-CoA + 2 S-adenosyl-L-methionine => 3,5-dimethylorsellinate + 2 S-adenosyl-L-homocysteine + 3 CO2 + 4 CoA [RHEA:49628] PMID:25216349
  Evidence for the pathway: experimental (PMID:25216349)
Member: Ophiobolin F synthase oblA, gene oblA, UniProt A0A1V1FVQ6, EC 4.2.3.145, 2.5.1.29, 2.5.1.81
  isopentenyl diphosphate + (2E,6E)-farnesyl diphosphate => (2E,6E,10E)-geranylgeranyl diphosphate + diphosphate [RHEA:17653] PMID:27116000
  isopentenyl diphosphate + (2E,6E,10E)-geranylgeranyl diphosphate => (2E,6E,10E,14E)-geranylfarnesyl diphosphate + diphosphate [RHEA:25694] PMID:27116000
  (2E,6E,10E,14E)-geranylfarnesyl diphosphate + H2O => ophiobolin F + diphosphate [RHEA:41552] PMID:27116000
  Cofactors: Mg(2+)
  Evidence for the pathway: curator inference (PMID:27116000)
Member: Cytochrome P450 monooxygenase oblB, gene oblB, UniProt A0A1V1FNM9, EC 1.-.-.-
  ophiobolin F + 4 reduced [NADPH--hemoprotein reductase] + 4 O2 => ophiobolin C + 4 oxidized [NADPH--hemoprotein reductase] + 6 H2O + 4 H(+) [RHEA:66896] PMID:27116000
  Cofactors: heme
  Location: Membrane; Multi-pass membrane protein
  Evidence for the pathway: curator inference (PMID:27116000)
Member: Cytochrome P450 monooxygenase oblE, gene oblE, UniProt A0A1V1FNZ5, EC 1.-.-.-
  Cofactors: heme
  Location: Membrane; Single-pass membrane protein
  Function: Cytochrome P450 monooxygenase; part of the gene cluster that mediates the biosynthesis of the sesterterpenes ophiobolins, fungal phytotoxins with potential anti-cancer activities (PubMed:27116000). The first step of the pathway is performed by the sesterterpene synthase oblA that possesses both prenyl transferase and terpene cyclase activity, converting isopentenyl diphosphate and dimethylallyl diphosphate into geranylfarnesyl diphosphate (GFPP) and further converting GFPP into ophiobolin F, respectively (By similarity). Other sesterterpenoids (C(25) terpenoids) are found as minor products of oblA (By similarity). The cytochrome P450 monooxygenase oblB then catalyzes a four-step oxidative transformation of ophiobolin F to yield ophiobolin C (PubMed:27116000). The function of the cytochrome P450 monooxygenase oblE has still to be determined (Probable).
  Evidence for the pathway: curator inference (PMID:27116000)
